MT2A (Homo sapiens): relations recorded in Comparative Toxicogenomics Database (part 2 of 2)
Pathway Commons computed the links between genes from records about chemicals. Many just mean that two genes share a chemical or a treatment in the cited papers.

MT2A changes the state of TXN [PMID 18321861, 22233731]; U2AF1 [PMID 22005883, 28903495]; UBE2B [PMID 22005883, 28903495]; UBE2J2 [PMID 22005883, 28903495]; UBE2K [PMID 22005883, 28903495]; UBE2Q2 [PMID 22005883, 28903495]; UBE2R2 [PMID 22005883, 28903495]; UBE2V1 [PMID 22005883, 28903495]; UBFD1 [PMID 22005883, 28903495]; UPF3A [PMID 22005883, 28903495]; UQCRB [PMID 22005883, 28903495]; USP10 [PMID 22005883, 28903495]; USP12 [PMID 22005883, 28903495]; USP32 [PMID 22005883, 28903495]; VAV2 [PMID 22005883, 28903495]; VCAN [PMID 22005883, 28903495]; VEGFA [PMID 20303360, 21328412, 21425301, 22005883, 28903495]; VTN [PMID 20303360, 21328412, 23896426]; WIPI2 [PMID 22005883, 28903495]; WNK1 [PMID 22005883, 28903495]; WRAP73 [PMID 22005883, 28903495]; XAF1 [PMID 20303360, 21328412, 28507149]; XPA [PMID 10783332, 17512921, 20303360, 21328412]; YBX1 [PMID 22005883, 28903495]; ZC3H7A [PMID 22005883, 28903495].
MT2A changes the state of ZCCHC17 [PMID 22005883, 28903495]; ZFAND1 [PMID 22005883, 28903495]; ZFAND3 [PMID 22005883, 28903495]; ZFAND5 [PMID 22005883, 28903495]; ZFAND6 [PMID 22005883, 28903495]; ZFYVE27 [PMID 22005883, 28903495]; ZIM2 [PMID 22005883, 28903495]; ZMIZ1 [PMID 22005883, 28903495].
MT2A controls consumption of ethanol [PMID 16402917, 19433272].
MT2A controls expression of BAX [PMID 23664956, 28507149]; BBC3 [PMID 28507149]; BDNF [PMID 34623211]; CASP12 [PMID 23664956]; CASP3 [PMID 23664956]; DDIT3 [PMID 23664956, 24680926]; HMOX1 [PMID 16636651]; HSD17B1 [PMID 12858341]; HSPA5 [PMID 24680926]; IGFBP4 [PMID 12399409]; IL1B [PMID 34623211]; LDAF1 [PMID 16629173]; MAPK1 [PMID 23664956]; MAPK3 [PMID 23664956]; PTEN [PMID 14975756, 22613215]; SLC6A3 [PMID 34623211]; SOD2 [PMID 16636651]; TH [PMID 34623211]; TNF [PMID 34623211]; TP53 [PMID 28507149]; TXNRD1 [PMID 16636651]; XAF1 [PMID 28507149]; XIAP [PMID 28507149].
MT2A controls production of FREE Fe [PMID 21328412]; Iron [PMID 21328412]; Mercury [PMID 22233731]; cadmium atom [PMID 20303360, 21328412]; lead(0) [PMID 22005883]; reactive oxygen species [PMID 16402917, 19433272].
MT2A has its expression controlled by ABCG2 [PMID 37660740]; AHR [PMID 23994556]; BAG1 [PMID 20858459]; CEBPA [PMID 15389791, 17363595]; CXCL12; EGF [PMID 28507149]; ESR2; GPER1 [PMID 19153601]; IFNA1 [PMID 20370541]; IFNA13 [PMID 20370541]; IGF1 [PMID 28507149]; IL1A; IL1B; IL6 [PMID 28507149]; INS [PMID 28628672]; KAT5; MTF1 [PMID 17363595, 32661532]; NAT10 [PMID 35877022]; NOG [PMID 27188386]; NR3C1 [PMID 23994556]; PTEN [PMID 21883094, 22613215]; PTK2 [PMID 22613215]; TGFB1 [PMID 28507149, 30165855]; XAF1 [PMID 28507149].
MT2A has its state changed by ABCC1 [PMID 12018890, 23052202, 26598702]; ABCG2 [PMID 11087412, 15698955, 37660740]; AQP7 [PMID 11972053, 32406909]; AQP9 [PMID 11972053, 15336539, 16968895, 19100828, 19341753, 23563754 and 3 more]; AS3MT [PMID 28537708, 32406909]; CA1 [PMID 1459136, 11087412, 15698955, 16460681, 17224279, 21883094 and 1 more]; CSF3 [PMID 22940758, 26598702]; CTSL [PMID 23968587, 32406909]; EGF [PMID 1459136, 1502195, 11087412, 15698955, 16460681, 17224279 and 1 more]; ESR1 [PMID 11087412, 15698955, 31689473]; GCLC [PMID 11087412, 15698955]; GSTO1 [PMID 16930657, 32406909]; HSPA1B [PMID 1459136, 11087412, 15698955, 16460681, 16513158, 17224279 and 1 more]; IFNA1 [PMID 1459136, 11087412, 15698955, 16005709, 16460681, 17224279 and 1 more]; IFNA13 [PMID 1459136, 11087412, 15698955, 16005709, 16460681, 17224279 and 1 more]; IFNG [PMID 1459136, 11087412, 15698955, 16460681, 17224279, 19306086 and 1 more]; IL1A [PMID 1459136, 1502195, 9278552, 11087412, 15698955, 16460681 and 2 more]; IL1B [PMID 1459136, 1502195, 11087412, 15698955, 16460681, 17224279 and 1 more]; IL6 [PMID 1459136, 11087412, 15698955, 16460681, 16513158, 17224279 and 3 more]; LEP [PMID 1459136, 10965932, 11087412, 15698955, 16460681, 17224279 and 1 more]; MCOLN1 [PMID 1459136, 11087412, 15698955, 16460681, 17224279, 20864526 and 1 more]; MIR182 [PMID 1459136, 11087412, 15698955, 16460681, 17224279, 21883094 and 1 more]; MIR183 [PMID 1459136, 11087412, 15698955, 16460681, 17224279, 21883094 and 1 more]; MIR96 [PMID 1459136, 11087412, 15698955, 16460681, 17224279, 21883094 and 1 more]; MT1A [PMID 11087412, 15698955, 22995156].
MT2A has its state changed by NBDY [PMID 1459136, 11087412, 15698955, 16460681, 17224279, 21883094 and 1 more]; NGB [PMID 1459136, 11087412, 15698955, 16460681, 17224279, 19154338 and 1 more]; PNP [PMID 12928150, 19248796, 32406909]; PPCDC [PMID 1459136, 11087412, 15698955, 16460681, 17224279, 21883094 and 1 more]; PSEN1 [PMID 1459136, 11087412, 15698955, 16460681, 17224279, 21239495 and 1 more]; SLC11A2 [PMID 1459136, 11087412, 12388109, 15698955, 16460681, 17224279 and 4 more]; SLC2A1 [PMID 17064664, 26598702]; SLC30A1 [PMID 1459136, 10364181, 10610721, 10681536, 10716985, 10830841 and 20 more]; SLC30A2 [PMID 1459136, 11087412, 15698955, 16460681, 17065149, 17126599 and 5 more]; SLC30A3 [PMID 1459136, 11087412, 15698955, 16460681, 17224279, 17349999 and 1 more]; SLC30A5 [PMID 1459136, 11087412, 15698955, 16460681, 17224279, 17234632 and 1 more]; SLC30A8 [PMID 1459136, 11087412, 15698955, 16460681, 16984975, 17224279 and 1 more]; SLC39A1 [PMID 1459136, 10364181, 10610721, 10681536, 10716985, 10830841 and 23 more]; SLC39A14 [PMID 10364181, 10610721, 10681536, 10716985, 10830841, 11087412 and 17 more]; SLC39A4 [PMID 1459136, 10364181, 10610721, 10681536, 10716985, 10830841 and 23 more]; SLC39A6 [PMID 1459136, 10364181, 10610721, 10681536, 10716985, 10830841 and 21 more]; SLC39A8 [PMID 1459136, 10364181, 10610721, 10681536, 10716985, 10830841 and 22 more]; SLC47A1 [PMID 11087412, 15698955, 27871888]; SLC47A2 [PMID 11087412, 15698955, 27871888]; SLCO1B1 [PMID 16479312, 32406909]; TNF [PMID 1459136, 7532385, 11087412, 15698955, 16460681, 16513158 and 4 more]; TRPM7 [PMID 1459136, 11087412, 15698955, 16460681, 17224279, 21883094 and 2 more]; TRPV5 [PMID 1459136, 11087412, 15698955, 16460681, 17224279, 21883094 and 1 more]; TRPV6 [PMID 1459136, 11087412, 15698955, 16460681, 17224279, 21146870 and 2 more].
MT2A is affected by (-)-demecolcine [PMID 23649840]; (-)-epigallocatechin 3-gallate [PMID 20471814, 32512070, 35701726]; (24S)-24-hydroxycholesterol [PMID 17873880]; (S)-naringenin [PMID 16118406, 17716812]; 1,1,1-Trichloro-2-(o-chlorophenyl)-2-(p-chlorophenyl)ethane [PMID 9860891, 15064155, 26812056]; 1,1,1-trichloro-2,2-bis(4-hydroxyphenyl)ethane [PMID 24994688]; 1,4-phenylenediamine [PMID 16314067]; 1-chloro-2,4-dinitrobenzene [PMID 20491607]; 17alpha-ethynylestradiol [PMID 12387416, 23135549]; 17beta-estradiol [PMID 9860891, 11335189, 11583108, 11875334, 12387416, 12399409 and 54 more]; 17beta-hydroxy-5alpha-androstan-3-one [PMID 15171712, 20945400]; 2,3,7,8-tetrachlorodibenzodioxine [PMID 11489354, 11521753, 16039398, 18465118, 19619570, 20106945 and 4 more]; 2,3-bis(4-hydroxyphenyl)propionitrile [PMID 17935960, 23857583, 25106122, 28717100, 30017638]; 2,4,6-trinitrotoluene [PMID 11409192]; 2,4-dibromophenyl 2,4,6-tribromophenyl ether [PMID 19672399]; 2-(octylamino)-1-[4-(propan-2-ylthio)phenyl]-1-propanol [PMID 32661532]; 2-methylcholine [PMID 21179406]; 2-palmitoylglycerol [PMID 37199045]; 22-Hydroxycholesterol [PMID 17873880]; 25-hydroxycholesterol [PMID 17873880]; 27-Hydroxycholesterol [PMID 17873880]; 3,6-diamino-10-methylacridinium chloride [PMID 30818834]; 3-isobutyl-1-methyl-7H-xanthine [PMID 28628672]; 3-methylcholanthrene [PMID 23994556]; 4,4'-sulfonyldiphenol [PMID 23714657, 28628672, 30582956].
MT2A is affected by 4-methylaminophenol [PMID 20491607]; 5-aza-2'-deoxycytidine [PMID 19151715, 23300844]; 5-fluorouracil [PMID 28507149]; 9,9-bis(4-hydroxyphenyl)fluorene [PMID 28248286]; Arsenic [PMID 11032763, 17409696, 17637929, 30746931, 33736254]; Arsenic Trioxide [PMID 11678611, 14682389, 15725085, 19128835, 19417148, 20458559 and 6 more]; Bisphenol B [PMID 30582956, 30951782]; Bromophos-ethyl [PMID 15064155]; Butylbenzyl phthalate [PMID 11403899, 28571686]; CGP 52608 [PMID 28238834]; Copper [PMID 2830259, 12140172, 17409696, 20971185, 25167922, 28507149 and 1 more]; D-gluconic acid [PMID 27017951]; DDD [PMID 15064155]; DDE [PMID 15064155]; DDT [PMID 9860891, 15064155, 25014179, 26139245, 26812056]; Delta(9)-tetrahydrocannabinol [PMID 18454173, 29691375]; Di-n-hexyl phthalate [PMID 28571686]; Di-n-octyl phthalate [PMID 28571686]; Dichlofenthion [PMID 15064155]; Dicyclohexyl phthalate [PMID 28571686, 28717100]; EPN [PMID 15064155]; FREE Fe [PMID 12393473]; Glyphosate [PMID 19539684]; Gold [PMID 25523186]; Heptachlor epoxide [PMID 15064155].
MT2A is affected by Icaritin [PMID 22613215]; Iron [PMID 12393473]; LY294002 [PMID 17363595]; Mefloquine [PMID 32661532]; Mitotane [PMID 26139245]; N,N,N',N'-tetrakis(2-pyridylmethyl)ethylenediamine [PMID 17018880, 19097988, 19720134]; N-acetyl-L-cysteine [PMID 9545559, 18586083, 19097988]; N-methyl-4-phenylpyridinium [PMID 32870474]; N-nitrosodiethylamine [PMID 21527772]; Nonylphenol [PMID 14754635, 16756374]; O-Desmethylangolensin; Platinum [PMID 28465190]; Resveratrol [PMID 16118406, 17935960]; Rhapontigenin [PMID 17692514, 17935960]; S-(1,2-dichlorovinyl)-L-cysteine [PMID 35811015]; Salinomycin [PMID 19682730]; Silver [PMID 22036727, 22546375, 24974767, 26014281, 27180073, 28959546]; Tetrachlorobisphenol A [PMID 21561829]; Tolmetin glucuronide [PMID 26528891]; Vincristine [PMID 23649840]; Zinc deficiency [PMID 1459136, 1502195, 2173694, 2771874, 2830259, 11127411 and 20 more]; acrylamide [PMID 25858877, 32763439]; actinomycin D [PMID 17234632]; afimoxifene [PMID 15103026, 19153601, 28248286, 28704378]; aflatoxin B1 [PMID 15890375, 21641981, 25378103, 27017951, 27153756].
MT2A is affected by alexidine [PMID 32661532]; all-trans-phytoene [PMID 17051425]; all-trans-phytofluene [PMID 17051425]; alpha-hexachlorocyclohexane [PMID 15064155]; amiodarone [PMID 36586010]; apigenin [PMID 16118406, 16860978, 17132221]; arachidonic acid [PMID 12566070]; aristolochic acid A [PMID 33212167]; arsenite(3-) [PMID 32406909, 33129825]; astemizole [PMID 32661532]; atrazine [PMID 11678611, 22378314, 36841081]; avobenzone [PMID 31016361]; azaspiracid [PMID 28939011]; benzo[a]pyrene [PMID 17690111, 20064835, 20106945, 21632981, 21871943, 22316170 and 1 more]; benzo[d]isothiazol-3-one [PMID 20491607]; benzoic acid [PMID 20491607]; benzyl cinnamate [PMID 20491607]; beta-carotene [PMID 17051425]; beta-hexachlorocyclohexane [PMID 15064155]; beta-naphthoflavone [PMID 32858204]; biochanin A [PMID 10656621]; bis(2-ethylhexyl) phthalate [PMID 28571686, 31163220]; bisphenol A [PMID 11403899, 12402979, 14754635, 16756374, 19161236, 22166976 and 16 more]; bisphenol F [PMID 30582956, 31388671]; bleomycin A5 [PMID 21040473].
MT2A is affected by bortezomib [PMID 30818834]; budesonide [PMID 9973176]; butylated hydroxyanisole [PMID 16756374]; butyric acid [PMID 15103026]; cadmium atom [PMID 2771874, 2830259, 7597713, 8845041, 11032763, 11430474 and 26 more]; cadmium dichloride [PMID 9138684, 9545559, 10403520, 11678604, 11985888, 12566070 and 25 more]; cadmium sulfate [PMID 9325024, 10362023, 21783983]; cannabidiol [PMID 33244087]; carbonyl cyanide p-trifluoromethoxyphenylhydrazone [PMID 16039398]; carfilzomib [PMID 30818834]; chloroacetaldehyde [PMID 25596134]; chloropicrin [PMID 26352163]; chloropropylate [PMID 15064155]; chromium atom [PMID 11032763]; chromium(6+) [PMID 12716893]; cidofovir anhydrous [PMID 25596134]; cisplatin [PMID 12680227, 22023808, 23300844, 25596134]; cobalt atom [PMID 14971665]; cobalt dichloride [PMID 19278353, 19376846, 22941251, 24386269]; cobalt(2+) sulfate [PMID 10362023]; copper(II) chloride [PMID 17211630, 17409708, 19789329, 20945374, 23174565, 24113165]; copper(II) oxide [PMID 22077320, 32285662, 33839236]; copper(II) sulfate [PMID 9325024, 10362023, 16283523, 19549813, 20599845, 33839236]; coumestrol [PMID 16118406]; crocidolite asbestos [PMID 25757056].
MT2A is affected by cyclosporin A [PMID 20106945, 25562108, 25596134]; cytarabine [PMID 21198554]; daidzein [PMID 10656621, 11403899, 16118406, 17266178, 18937077, 19161236 and 3 more]; deguelin [PMID 33512557]; delta-hexachlorocyclohexane [PMID 15064155]; deoxycholic acid [PMID 32661532]; dexamethasone [PMID 2771874, 2830259, 15851833, 23994556, 25047013, 28628672]; diarylheptanoid [PMID 19654927]; dibenzo[a,l]pyrene [PMID 17690111]; dibutyl phthalate [PMID 28571686]; dicofol [PMID 15064155]; diethyl maleate [PMID 20491607]; diethylstilbestrol [PMID 19161236]; dihydroxyacetone [PMID 32506039]; diisobutyl phthalate [PMID 28571686]; dioxygen [PMID 17706837, 17914565, 19278353, 24236059, 25596134, 28472268]; dipentyl phthalate [PMID 28571686]; diphenylcyclopropenone [PMID 20491607]; dipotassium bis[mu-tartrato(4-)]diantimonate(2-) trihydrate [PMID 28713220]; disulfiram [PMID 19789329, 32661532]; dorsomorphin [PMID 27188386]; doxorubicin [PMID 16579640, 29803840]; emodin [PMID 19161236]; endosulfan [PMID 9860891, 15064155, 26139245]; endrin [PMID 26139245].
MT2A is affected by entinostat [PMID 27188386, 32870474]; enzacamene [PMID 12765243]; equol [PMID 16118406, 23857583]; ethion [PMID 15064155]; etoposide [PMID 28507149]; farnesal [PMID 20491607]; fenarimol [PMID 15064155, 26812056]; fenhexamid [PMID 26812056]; fenpyroximate [PMID 30818834]; fludioxonil [PMID 26812056]; fluorescein 5-isothiocyanate [PMID 20491607]; fluorotelomer alcohol [PMID 17603182]; fluoxastrobin [PMID 30818834]; fulvestrant [PMID 15103026, 15171712, 17692514, 17935960, 19654927, 22989670 and 2 more]; genistein [PMID 10656621, 11403899, 16118406, 17132221, 17266178, 18937077 and 6 more]; genistein 7-O-beta-D-glucoside [PMID 16719502]; glucocorticoid [PMID 9926163, 11878821]; glycerol [PMID 20491607]; glycidyl methacrylate [PMID 36641056]; heptachlor [PMID 15064155, 26139245]; herbicide [PMID 19539684]; hexachlorocyclohexane [PMID 15064155, 26139245]; hexadecanoic acid [PMID 17658692, 33736254]; hydrogen peroxide [PMID 12414654, 16972253, 21179406]; hydroxycitronellal [PMID 20491607].
MT2A is affected by ifosfamide [PMID 25596134]; indirubin-3'-monoxime [PMID 18958680]; indometacin [PMID 28628672]; iron trichloride [PMID 26378417]; isobutanol [PMID 29432896]; ivermectin [PMID 32959892]; kaempferol [PMID 10656621, 16118406, 18937077]; kresoxim-methyl [PMID 30818834]; lead diacetate [PMID 22641619, 22821446, 22839698, 25601058, 33862172]; lead(0) [PMID 11032763, 34189835]; leptophos [PMID 15064155]; leupeptin [PMID 28507149]; lipopolysaccharide [PMID 9138684, 25613284, 35811015]; liquiritigenin [PMID 25106122]; luteolin [PMID 16860978]; luteolin 7-O-beta-D-glucoside [PMID 31381935]; lycopene [PMID 17051425]; malathion [PMID 37047231]; menadione [PMID 12414654]; mercury dibromide [PMID 26272509, 27188386]; mercury dichloride [PMID 9138684, 10362023, 20229497]; methamphetamine [PMID 20801194]; methiocarb [PMID 15064155]; methoxyacetic acid [PMID 15103026, 18486176]; methoxychlor [PMID 26139245].
MT2A is affected by methyl non-2-ynoate [PMID 20491607]; methylmercury chloride [PMID 28001369, 31378766, 32870474]; monobenzyl phthalate [PMID 28571686]; motexafin gadolinium [PMID 15867382, 16357179]; n-propyl gallate [PMID 16756374]; nebivolol [PMID 19330906]; nickel atom [PMID 14971665, 19097988, 24768652, 25583101, 26378417]; nickel dichloride [PMID 26378417, 28472268]; nickel sulfate [PMID 16314067, 20491607]; niclosamide [PMID 28284560]; nitroprusside [PMID 17018880]; ochratoxin A [PMID 19720134, 23391613]; organoselenium compound [PMID 25167922]; oxaliplatin [PMID 16773204]; oxidonitrogen(1+) [PMID 12393473]; oxidopamine [PMID 32870474]; p-chloromercuribenzoic acid [PMID 26272509, 27188386]; paraquat [PMID 14503839, 20553223, 25724285, 32680482, 32870474]; parathion [PMID 17982697]; pendimethalin [PMID 15064155]; perfluorooctane-1-sulfonic acid [PMID 29601859]; perfluorooctanoic acid [PMID 29601859]; phenylmercury acetate [PMID 26272509, 27188386]; phorbol 13-acetate 12-myristate [PMID 18958680, 20858459]; picoxystrobin [PMID 30818834].
MT2A is affected by piroxicam [PMID 21858171]; polybromobiphenyl [PMID 19672399]; potassium dichromate [PMID 23718831]; progesterone [PMID 18037150, 21795739]; promegestone [PMID 15103026]; propamocarb [PMID 26812056]; prothioconazole [PMID 35048155]; prothiofos [PMID 15064155]; puerarin [PMID 18937077]; pyridaben [PMID 30818834]; quercetin [PMID 10656621, 16118406, 18955141, 21632981, 22613215]; quinalphos [PMID 15064155]; raloxifene hydrochloride [PMID 17654759, 17962382, 20945400]; rotenone [PMID 16402917, 30818834, 32870474, 36586010]; silver molecular entity [PMID 32447489]; silver(1+) nitrate [PMID 10362023, 20491607, 23333424, 27180073]; sodium arsenite [PMID 11693492, 12377979, 12679051, 14555400, 16966095, 19766132 and 9 more]; sodium dodecyl sulfate [PMID 31734321]; sophoraflavanone B [PMID 17716812]; succimer [PMID 26378955]; tamoxifen [PMID 8650195, 19672399, 26778350, 30582956]; terbutaline [PMID 9973176]; tert-butyl hydroperoxide [PMID 12414654, 16402917, 16636651]; tetradifon [PMID 26139245]; tetralin [PMID 15737489].
MT2A is affected by thifluzamide [PMID 33512557]; tibolone [PMID 16720731]; tolclofos-methyl [PMID 15064155]; topotecan [PMID 30818834]; trichostatin A [PMID 15103026]; triclosan [PMID 30510588]; trifloxystrobin [PMID 30818834]; trifluridine [PMID 30818834]; triphenyl phosphate [PMID 26778350]; tris(2-butoxyethyl) phosphate [PMID 29024780]; troglitazone [PMID 19631733]; tungsten molecular entity [PMID 14971665]; tunicamycin [PMID 36586010]; uranium atom [PMID 14971665]; urethane [PMID 28818685]; valproic acid [PMID 15103026, 19101580, 23179753, 23892311, 24383497, 25979313 and 3 more]; vanillin [PMID 20491607]; zidovudine [PMID 20370541]; zinc acetate [PMID 16357179]; zinc dichloride [PMID 9138684, 16870260, 17234632, 17637929, 18947441, 20471814 and 3 more]; zinc molecular entity [PMID 24035972]; zinc pyrithione [PMID 20151177, 20801194, 21424779]; zinc sulfate [PMID 10362023, 12566070, 15226459, 16460681, 17018880, 17241390 and 5 more]; ziram [PMID 32870474]; zoledronic acid [PMID 24714768, 25596134].
MT2A is in a complex with G3BP1; MTF1; RORA.